LPS-assembly lipoprotein LptE (gene LPTE, UniProt A1A8R6, HMDBP13818)

Organism: Escherichia coli APEC O1
Specific function: Together with LptD, is involved in the assembly of lipopolysaccharide (LPS) at the surface of the outer membrane. Required for the proper assembly of LptD. Binds LPS and may serve as the LPS recognition site at the outer membrane.
Domains: LptE (PF04390)

Associated metabolites
Lipopolysaccharide

Gene Ontology
Biological process: Gram-negative-bacterium-type cell outer membrane assembly
Cellular component: cell outer membrane

References
PMID 17293413